L-homocysteine biosynthesis in Nicotiana sylvestris (Wood tobacco) (South American tobacco)

Class: Amino-acid biosynthesis

Sub-pathway: L-homocysteine from S-adenosyl-L-homocysteine
Step 1 of 1: Adenosylhomocysteinase, gene SAHH, UniProt P68172, EC 3.13.2.1
  S-adenosyl-L-homocysteine + H2O = L-homocysteine + adenosine [RHEA:21708]
  Cofactors: NAD(+)
